SCGB3A2: innate immunity interactions
Curated in InnateDB. Organism: Homo sapiens.

- NKX2-1 interacts with SCGB3A2 (physical association; SCGB3A2 dna). electrophoretic mobility supershift assay, epithelial cell, lung adenocarcinoma cell line, PMID 15485815; chromatin immunoprecipitation assay, epithelial cell, lung adenocarcinoma cell line, PMID 15485815
- SCGB3A2 interacts with MARCO (physical association; SCGB3A2 dna). phage display, monocyte, histiocytic lymphoma cell, PMID 12847263